Reaction: citrate = D-erythro-isocitrate
Mass and charge balanced.

The same reaction in each source database:
- ModelSEED: Citrate = D-erythro-Isocitric acid

Names: citrate hydroxymutase; R01324; aconitate hydratase
EC numbers: 4.2.1.3 (aconitate hydratase)
Source identifiers: ModelSEED rxn15172
MetaNetX MNXR173177
